Organism: Saccharomyces cerevisiae S288C
EC: 2.7.1.82
General function: Involved in phosphotransferase activity, alcohol group as acceptor
Specific function: Catalyzes the committed step of phosphatidylethanolamine synthesis via the CDP-ethanolamine pathway. Also exhibits choline kinase activity but its preferred substrate is ethanolamine

Reactions
Ethanolamine + Adenosine triphosphate => ADP + hydron + O-Phosphoethanolamine
Adenosine triphosphate + Ethanolamine => hydron + ADP + O-Phosphoethanolamine

Pathways
Glycerophospholipid metabolism (PW002493); Glycerophospholipid metabolism (ec00564)

Metabolites
Ethanolamine; Adenosine triphosphate; O-Phosphoethanolamine; hydron; ADP

References
PMID 9169867, PMID 10329685, PMID 14562106, PMID 18407956

Protein: Ethanolamine kinase (EKI1, YDR147W, UniProt Q03764); also called EK